OR7A5 (Homo sapiens): relations recorded in Comparative Toxicogenomics Database

OR7A5 is affected by benzo[a]pyrene [PMID 22316170, 27901495].